A biochemical reaction

[Equation]
ATP + 5-Phosphoribosylamine + Glycine <=> ADP + Orthophosphate + 5'-Phosphoribosylglycinamide

[Compounds]
  ATP (C00002, C10H16N5O13P3)
  ADP (C00008, C10H15N5O10P2)
  Orthophosphate (C00009, H3PO4)
  Glycine (C00037, C2H5NO2)
  5-Phosphoribosylamine (C03090, C5H12NO7P)
  5'-Phosphoribosylglycinamide (C03838, C7H15N2O8P)

[Substrate-product pairs]
  ATP / ADP (RC00002)
  Glycine / 5'-Phosphoribosylglycinamide (RC00090)
  5-Phosphoribosylamine / 5'-Phosphoribosylglycinamide (RC00166)

[Pathways]
  Purine metabolism (map00230)
  Metabolic pathways (map01100)
  Biosynthesis of secondary metabolites (map01110)

[Modules]
  De novo purine biosynthesis, PRPP + glutamine => IMP (M00048)

This reaction is 5-phospho-D-ribosylamine:glycine ligase (ADP-forming).
KEGG reaction R04144

[Enzymes]
  phosphoribosylamine---glycine ligase (EC 6.3.4.13)

[Orthologs]
  phosphoribosylamine---glycine ligase (purD, K01945): Arabidopsis PUR2; E. coli purD
  phosphoribosylamine--glycine ligase / phosphoribosylglycinamide formyltransferase / phosphoribosylformylglycinamidine cyclo-ligase (GART, K11787): human GART
  phosphoribosylamine--glycine ligase / phosphoribosylformylglycinamidine cyclo-ligase (ADE5, K11788): budding yeast ADE57
  fusion protein PurCD (purCD, K13713)

[Cross-references]
  RHEA: 17456
